Network: Mutation-inactivated MEN1 to transcription
KEGG network element N00290, Homo sapiens
Type: Variant

[Definition]
(MEN1*+KMT2A) // (CDKN1B,CDKN2C)

[Steps]
(1) (MEN1*+KMT2A) has lost its interaction with (CDKN1B,CDKN2C).

[Variants]
- 4221v1  MEN1 mutation

[Genes]
- MEN1; menin 1 (GeneID 4221)
- KMT2A; lysine methyltransferase 2A (GeneID 4297)
- CDKN1B; cyclin dependent kinase inhibitor 1B (GeneID 1027)
- CDKN2C; cyclin dependent kinase inhibitor 2C (GeneID 1031)

[Network maps]
- Cushing syndrome (nt06360)

[Pathways]
- Cushing syndrome (hsa04934)
- Transcriptional misregulation in cancer (hsa05202)

[Diseases]
- Multiple endocrine neoplasia syndrome (H00247)
- Primary hyperparathyroidism (H00246)
- Pituitary adenomas (H01102)
- Cushing syndrome (H01431)
- Zollinger-Ellison syndrome (H01522)
- Carcinoid (H00034)
- Adrenal carcinoma (H00033)

[References]
- Lecoq AL et al. Genetic mutations in sporadic pituitary adenomas--what to screen for? Nat Rev Endocrinol 11:43-54 (2015) doi:10.1038/nrendo.2014.181
- Wu X and Hua X. Menin, histone h3 methyltransferases, and regulation of cell proliferation: current knowledge and perspective. Curr Mol Med 8:805-15 (2008) doi:10.2174/156652408786733702
- Milne TA et al. Menin and MLL cooperatively regulate expression of cyclin-dependent kinase inhibitors. Proc Natl Acad Sci U S A 102:749-54 (2005) doi:10.1073/pnas.0408836102
- Tsukada T et al. MEN1 gene and its mutations: basic and clinical implications. Cancer Sci 100:209-15 (2009) doi:10.1111/j.1349-7006.2008.01034.x
